2,3-Bis(3-hydroxytetradecanoyl)-beta-D-glucosaminyl 1-phosphate (cpd29679) in ModelSEED biochemistry

formula C34H65NO12P, charge -1

BiGG lipidX, lipidX_HP

Formed in:
- H2O + UDP-2,3-bis(3-hydroxytetradecanoyl)glucosamine <=> H+ + UMP + 2,3-Bis(3-hydroxytetradecanoyl)-beta-D-glucosaminyl 1-phosphate (rxn30070)
Consumed in:
- UDP-2,3-bis(3-hydroxytetradecanoyl)glucosamine + 2,3-Bis(3-hydroxytetradecanoyl)-beta-D-glucosaminyl 1-phosphate <=> UDP + 2 H+ + Lipid A disaccharide (rxn30036, EC 2.4.1.182)